iAF1260: Oxidative Phosphorylation
Organism: Escherichia coli str. K-12 substr. MG1655
52 reactions and 94 genes.

reaction | equation | compartment | EC | gene rule | PMID
ATPS4rpp: ATP synthase (four protons for one ATP) (periplasm) | ADP [cytosol] + 4 H+ [periplasm] + Phosphate [cytosol] <=> ATP [cytosol] + H2O [cytosol] + 3 H+ [cytosol] | several | 3.6.3.14 | ((atpF and atpB and atpE) and (atpA and atpC and atpD and atpG and atpH)) or (atpI and (atpF and atpB and atpE) and (atpA and atpC and atpD and atpG and atpH)) | -
CRNDCAL2: D-Carnitine-CoA Ligase | ATP + Coenzyme A + D-Carnitine => ADP + D-carnitinyl-CoA + Phosphate | cytosol | - | caiC | -
CRNCAR: Carnitine-CoA racemase | L-Carnitinyl-CoA <=> D-carnitinyl-CoA | cytosol | 5.1.1 | caiD | -
CRNBTCT: Gamma-butyrobetainyl-CoA: carnitine CoA transferase | Gamma-butyrobetainyl-CoA + L-Carnitine <=> L-Carnitinyl-CoA + Gamma-butyrobetaine | cytosol | 2.8.3.21 | caiB | -
CRNCBCT: Crotonobetainyl-CoA: carnitine CoA transferase | L-Carnitine + Crotonobetainyl-CoA <=> L-Carnitinyl-CoA + Crotonobetaine | cytosol | 2.8.3.21 | caiB | -
CRNCDH: Carnityl-CoA dehydratse | L-Carnitinyl-CoA <=> Crotonobetainyl-CoA + H2O | cytosol | 4.2.1.149 | caiD | -
CTBTCAL2: Crotonobetaine-CoA Ligase | ATP + Coenzyme A + Crotonobetaine => ADP + Crotonobetainyl-CoA + Phosphate | cytosol | - | caiC | -
CRNCAL2: Carnitine-CoA Ligase | ATP + Coenzyme A + L-Carnitine => ADP + L-Carnitinyl-CoA + Phosphate | cytosol | - | caiC | -
CYTBDpp: Cytochrome oxidase bd (ubiquinol-8: 2 protons) (periplasm) | 2 H+ [cytosol] + 0.5 O2 [cytosol] + Ubiquinol-8 [cytosol] => H2O [cytosol] + 2 H+ [periplasm] + Ubiquinone-8 [cytosol] | several | - | (appC and appB) or (cydB and cydA) | -
CYTBO3_4pp: Cytochrome oxidase bo3 (ubiquinol-8: 4 protons) (periplasm) | 4 H+ [cytosol] + 0.5 O2 [cytosol] + Ubiquinol-8 [cytosol] => H2O [cytosol] + 4 H+ [periplasm] + Ubiquinone-8 [cytosol] | several | - | cyoA and cyoB and cyoC and cyoD | -
FDH4pp_1: Formate dehydrogenase (quinone-8) (periplasm) | Formate [periplasm] + 2 H+ [cytosol] + Ubiquinone-8 [cytosol] => CO2 [cytosol] + H+ [periplasm] + Ubiquinol-8 [cytosol] | several | 1.2.2.1 | (fdnI and fdnH and fdnG) or (fdoH and fdoI and fdoG) | -
G3PD5: Glycerol-3-phosphate dehydrogenase (ubiquinone-8) | Glycerol 3-phosphate + Ubiquinone-8 => Dihydroxyacetone phosphate + Ubiquinol-8 | cytosol | - | glpD or (glpC and glpB and glpA) | -
GLCDpp: Glucose dehydrogenase (ubiquinone-8 as acceptor) (periplasm) | D-Glucose [periplasm] + H2O [periplasm] + Ubiquinone-8 [cytosol] => D-Gluconate [periplasm] + H+ [periplasm] + Ubiquinol-8 [cytosol] | several | - | gcd or yliI | -
HYD1pp: Hydrogenase (ubiquinone-8: 2 protons) (periplasm) | Hydrogen [cytosol] + 2 H+ [cytosol] + Ubiquinone-8 [cytosol] => 2 H+ [periplasm] + Ubiquinol-8 [cytosol] | several | - | (hybC and hybO) or (hycC and hycF and hycG and hycE and hycD and hycB) or (hyaA and hyaB and hyaC) | -
LDH_D2: D-lactate dehydrogenase | D-Lactate + Ubiquinone-8 => Pyruvate + Ubiquinol-8 | cytosol | - | dld | -
POX: Pyruvate oxidase | H2O + Pyruvate + Ubiquinone-8 => Acetate + CO2 + Ubiquinol-8 | cytosol | - | poxB | -
L_LACD2: L-Lactate dehydrogenase (ubiquinone) | L-Lactate + Ubiquinone-8 => Pyruvate + Ubiquinol-8 | cytosol | 1.1.2.3 | lldD | -
NO3R1pp: Nitrate reductase (Ubiquinol-8) (periplasm) | 2 H+ [cytosol] + Nitrate [cytosol] + Ubiquinol-8 [cytosol] => H2O [cytosol] + 2 H+ [periplasm] + Nitrite [cytosol] + Ubiquinone-8 [cytosol] | several | - | (narG and narJ and narH and narI) or (narZ and narW and narV and narY) | -
NTRIR2x: Nitrite Reductase (NADH) | 5 H+ + 3 Nicotinamide adenine dinucleotide - reduced + Nitrite => 2 H2O + 3 Nicotinamide adenine dinucleotide + Ammonium | cytosol | 1.7.1.4, 1.7.1.15 | nirD and nirB | -
PPK2: Polyphosphate kinase | ATP + Diphosphate <=> ADP + Inorganic triphosphate | cytosol | - | ppk | -
PPK: Polyphosphate kinase | ATP + Phosphate <=> ADP + Diphosphate | cytosol | - | ppk | -
NADH16pp: NADH dehydrogenase (ubiquinone-8 & 3 protons) (periplasm) | 4 H+ [cytosol] + Nicotinamide adenine dinucleotide - reduced [cytosol] + Ubiquinone-8 [cytosol] => 3 H+ [periplasm] + Nicotinamide adenine dinucleotide [cytosol] + Ubiquinol-8 [cytosol] | several | 1.6.5.3 | nuoF and nuoC and nuoM and nuoE and nuoN and nuoJ and nuoB and nuoI and nuoA and nuoK and nuoH and nuoL and nuoG | -
NADH5: NADH dehydrogenase (ubiquinone-8 ) | H+ + Nicotinamide adenine dinucleotide - reduced + Ubiquinone-8 => Nicotinamide adenine dinucleotide + Ubiquinol-8 | cytosol | - | ndh | -
QMO2: Quinol monooxygenase (Ubiquinol-8) | 2 O2 + Ubiquinol-8 => 2 H+ + 2 Superoxide anion + Ubiquinone-8 | cytosol | - | ygiN | -
NADPHQR2: NADPH Quinone Reductase (Ubiquinone-8) | H+ + Nicotinamide adenine dinucleotide phosphate - reduced + Ubiquinone-8 => Nicotinamide adenine dinucleotide phosphate + Ubiquinol-8 | cytosol | - | mdaB | -
THD2pp: NAD(P) transhydrogenase (periplasm) | 2 H+ [periplasm] + Nicotinamide adenine dinucleotide - reduced [cytosol] + Nicotinamide adenine dinucleotide phosphate [cytosol] => 2 H+ [cytosol] + Nicotinamide adenine dinucleotide [cytosol] + Nicotinamide adenine dinucleotide phosphate - reduced [cytosol] | several | 1.6.1.1 | pntB and pntA | -
SUCDi: Succinate dehydrogenase (irreversible) | Ubiquinone-8 + Succinate => Fumarate + Ubiquinol-8 | cytosol | - | sdhC and sdhD and sdhB and sdhA | -
NADTRHD: NAD transhydrogenase | Nicotinamide adenine dinucleotide + Nicotinamide adenine dinucleotide phosphate - reduced => Nicotinamide adenine dinucleotide - reduced + Nicotinamide adenine dinucleotide phosphate | cytosol | 1.6.1.3, 1.6.1.2, 1.6.1.1 | sthA or (pntB and pntA) | -
TRDR: Thioredoxin reductase (NADPH) | H+ + Nicotinamide adenine dinucleotide phosphate - reduced + Oxidized thioredoxin => Nicotinamide adenine dinucleotide phosphate + Reduced thioredoxin | cytosol | 1.8.1.9, 1.6.4.5 | (trxA and trxB) or (trxC and trxB) | -
CYTBD2pp: Cytochrome oxidase bd (menaquinol-8: 2 protons) (periplasm) | 2 H+ [cytosol] + Menaquinol 8 [cytosol] + 0.5 O2 [cytosol] => H2O [cytosol] + 2 H+ [periplasm] + Menaquinone 8 [cytosol] | several | - | appB and appC | -
FDH5pp_1: Formate Dehydrogenase (menaquinone-8) (periplasm) | Formate [periplasm] + 2 H+ [cytosol] + Menaquinone 8 [cytosol] => CO2 [cytosol] + H+ [periplasm] + Menaquinol 8 [cytosol] | several | 1.2.2.1 | (fdnH and fdnI and fdnG) or (fdoI and fdoH and fdoG) | -
DMSOR1: Dimethyl sulfoxide reductase (Menaquinol 8) | Dimethyl sulfoxide + Menaquinol 8 => Dimethyl sulfide + H2O + Menaquinone 8 | cytosol | - | (ynfE and ynfF and ynfG and ynfH) or (dmsA and dmsB and dmsC) | -
G3PD6: Glycerol-3-phosphate dehydrogenase (menaquinone-8) | Glycerol 3-phosphate + Menaquinone 8 => Dihydroxyacetone phosphate + Menaquinol 8 | cytosol | - | glpC and glpA and glpB | -
DMSOR1pp: Dimethyl sulfoxide reductase (Menaquinol 8) (periplasm) | Dimethyl sulfoxide [periplasm] + Menaquinol 8 [cytosol] => Dimethyl sulfide [periplasm] + H2O [periplasm] + Menaquinone 8 [cytosol] | several | - | torY and torZ | -
HYD2pp: Hydrogenase (menaquinone8: 2 protons) (periplasm) | Hydrogen [cytosol] + 2 H+ [cytosol] + Menaquinone 8 [cytosol] => 2 H+ [periplasm] + Menaquinol 8 [cytosol] | several | - | (hybC and hybO) or (hyaB and hyaC and hyaA) | -
NO3R2pp: Nitrate reductase (Menaquinol-8) (periplasm) | 2 H+ [cytosol] + Menaquinol 8 [cytosol] + Nitrate [cytosol] => H2O [cytosol] + 2 H+ [periplasm] + Menaquinone 8 [cytosol] + Nitrite [cytosol] | several | - | (narH and narI and narG and narJ) or (narY and narV and narW and narZ) | -
L_LACD3: L-Lactate dehydrogenase (menaquinone) | L-Lactate + Menaquinone 8 => Menaquinol 8 + Pyruvate | cytosol | 1.1.2.3 | lldD | -
QMO3: Quinol monooxygenase (menaquinol 8) | Menaquinol 8 + 2 O2 => 2 H+ + Menaquinone 8 + 2 Superoxide anion | cytosol | - | ygiN | -
NADH10: NADH dehydrogenase (menaquinone-8 & 0 protons) | H+ + Menaquinone 8 + Nicotinamide adenine dinucleotide - reduced => Menaquinol 8 + Nicotinamide adenine dinucleotide | cytosol | - | ndh | -
TMAOR1: Trimethylamine N-oxide reductase (menaquinol 8) | H+ + Menaquinol 8 + Trimethylamine N-oxide => H2O + Menaquinone 8 + Trimethylamine | cytosol | - | (ynfH and ynfF and ynfG and ynfE) or (dmsA and dmsB and dmsC) | -
NADH17pp: NADH dehydrogenase (menaquinone-8 & 3 protons) (periplasm) | 4 H+ [cytosol] + Menaquinone 8 [cytosol] + Nicotinamide adenine dinucleotide - reduced [cytosol] => 3 H+ [periplasm] + Menaquinol 8 [cytosol] + Nicotinamide adenine dinucleotide [cytosol] | several | 1.6.5.3 | nuoG and nuoL and nuoH and nuoK and nuoA and nuoB and nuoI and nuoN and nuoJ and nuoC and nuoE and nuoM and nuoF | -
TMAOR1pp: Trimethylamine N-oxide reductase (menaquinol 8) (periplasm) | H+ [periplasm] + Menaquinol 8 [cytosol] + Trimethylamine N-oxide [periplasm] => H2O [periplasm] + Menaquinone 8 [cytosol] + Trimethylamine [periplasm] | several | - | (torZ and torY) or (torA and torC) | -
NADPHQR3: NADPH Quinone Reductase (Menaquinone-8) | H+ + Menaquinone 8 + Nicotinamide adenine dinucleotide phosphate - reduced => Menaquinol 8 + Nicotinamide adenine dinucleotide phosphate | cytosol | - | mdaB | -
DMSOR2: Dimethyl sulfoxide reductase (Demethylmenaquinol 8) | 2-Demethylmenaquinol 8 + Dimethyl sulfoxide => 2-Demethylmenaquinone 8 + Dimethyl sulfide + H2O | cytosol | - | dmsB and dmsA and dmsC | -
G3PD7: Glycerol-3-phosphate dehydrogenase (demethylmenaquinone-8) | 2-Demethylmenaquinone 8 + Glycerol 3-phosphate => 2-Demethylmenaquinol 8 + Dihydroxyacetone phosphate | cytosol | 1.1.99.5 | glpC and glpA and glpB | -
DMSOR2pp: Dimethyl sulfoxide reductase (Demethylmenaquinol 8) (periplasm) | 2-Demethylmenaquinol 8 [cytosol] + Dimethyl sulfoxide [periplasm] => 2-Demethylmenaquinone 8 [cytosol] + Dimethyl sulfide [periplasm] + H2O [periplasm] | several | - | torZ and torY | -
HYD3pp: Hydrogenase (Demethylmenaquinone-8: 2 protons) (periplasm) | 2-Demethylmenaquinone 8 [cytosol] + Hydrogen [cytosol] + 2 H+ [cytosol] => 2-Demethylmenaquinol 8 [cytosol] + 2 H+ [periplasm] | several | 1.18.99.1 | (hybC and hybO) or (hyaA and hyaC and hyaB) | -
TMAOR2: Trimethylamine N-oxide reductase (demethylmenaquinol 8) | 2-Demethylmenaquinol 8 + H+ + Trimethylamine N-oxide => 2-Demethylmenaquinone 8 + H2O + Trimethylamine | cytosol | - | dmsB and dmsA and dmsC | -
NADH18pp: NADH dehydrogenase (demethylmenaquinone-8 & 3 protons) (periplasm) | 2-Demethylmenaquinone 8 [cytosol] + 4 H+ [cytosol] + Nicotinamide adenine dinucleotide - reduced [cytosol] => 2-Demethylmenaquinol 8 [cytosol] + 3 H+ [periplasm] + Nicotinamide adenine dinucleotide [cytosol] | several | 1.6.5.3 | nuoA and nuoK and nuoG and nuoL and nuoH and nuoC and nuoE and nuoM and nuoF and nuoB and nuoI and nuoJ and nuoN | -
TMAOR2pp: Trimethylamine N-oxide reductase (demethylmenaquinol 8) (periplasm) | 2-Demethylmenaquinol 8 [cytosol] + H+ [periplasm] + Trimethylamine N-oxide [periplasm] => 2-Demethylmenaquinone 8 [cytosol] + H2O [periplasm] + Trimethylamine [periplasm] | several | - | (torA and torC) or (torY and torZ) | -
NADH9: NADH dehydrogenase (demethylmenaquinone-8 & 0 protons) | 2-Demethylmenaquinone 8 + H+ + Nicotinamide adenine dinucleotide - reduced => 2-Demethylmenaquinol 8 + Nicotinamide adenine dinucleotide | cytosol | - | ndh | -
NADPHQR4: NADPH Quinone Reductase (2-Demethylmenaquinone-8) | 2-Demethylmenaquinone 8 + H+ + Nicotinamide adenine dinucleotide phosphate - reduced => 2-Demethylmenaquinol 8 + Nicotinamide adenine dinucleotide phosphate | cytosol | - | mdaB | -